Glycogen biosynthesis in Mesorhizobium japonicum (strain LMG 29417 / CECT 9101 / MAFF 303099) (Mesorhizobium loti (strain MAFF 303099))

Class: Glycan biosynthesis

Member: Glycogen synthase, gene glgA (mlr7589), UniProt Q985P2, EC 2.4.1.21
  [(1->4)-alpha-D-glucosyl](n) + ADP-alpha-D-glucose = [(1->4)-alpha-D-glucosyl](n+1) + ADP + H(+) [RHEA:18189]
  Function: Synthesizes alpha-1,4-glucan chains using ADP-glucose.
  Evidence for the pathway: by sequence model
Member: 1,4-alpha-glucan branching enzyme GlgB, gene glgB (mlr7587), UniProt Q985P4, EC 2.4.1.18
  Transfers a segment of a (1->4)-alpha-D-glucan chain to a primary hydroxy group in a similar glucan chain.
  Evidence for the pathway: by sequence model
Member: Glucose-1-phosphate adenylyltransferase, gene glgC (mlr7588), UniProt Q985P3, EC 2.7.7.27
  alpha-D-glucose 1-phosphate + ATP + H(+) = ADP-alpha-D-glucose + diphosphate [RHEA:12120]
  Function: Involved in the biosynthesis of ADP-glucose, a building block required for the elongation reactions to produce glycogen. Catalyzes the reaction between ATP and alpha-D-glucose 1-phosphate (G1P) to produce pyrophosphate and ADP-Glc.
  Evidence for the pathway: by sequence model
